One subsystem of iCHOv1, a genome-scale metabolic model of Cricetulus griseus: 83 reactions and 18 genes.

reaction | equation | compartment | EC | gene rule | PMID
Palmitoyl-CoA desaturase (n-C16:0CoA -> n-C16:1CoA) | H+ + Nicotinamide adenine dinucleotide - reduced + O2 + Palmitoyl-CoA (n-C16:0CoA) → 2 H2O + Hexadecenoyl-CoA (n-C16:1CoA) + Nicotinamide adenine dinucleotide | cytosol | - | LOC100750890 | -
RE3241 | H+ + Hexadecenoyl-CoA (n-C16:1CoA) + Malonyl CoA → 3-oxo-cis-9-octadecenoyl-CoA + CO2 + Coenzyme A | cytosol | - | - | -
RE3242 | 3-oxo-cis-9-octadecenoyl-CoA + H+ + Nicotinamide adenine dinucleotide phosphate - reduced ⇌ 3(S)-hydroxy-cis-9-octadecenoyl-CoA + Nicotinamide adenine dinucleotide phosphate | cytosol | - | - | -
RE3243 | 3(S)-hydroxy-cis-9-octadecenoyl-CoA ⇌ Trans,cis-2,9-octadecadienoyl-CoA + H2O | cytosol | - | - | -
RE3244 | Trans,cis-2,9-octadecadienoyl-CoA + H+ + Nicotinamide adenine dinucleotide phosphate - reduced ⇌ Nicotinamide adenine dinucleotide phosphate + Octadecenoyl-CoA (n-C18:1CoA) | cytosol | - | - | -
RE3224 | H+ + Malonyl CoA + Octadecenoyl-CoA (n-C18:1CoA) → 3-oxo-11-cis-eicosenoyl-CoA + CO2 + Coenzyme A | cytosol | - | - | -
RE3227 | 3-oxo-11-cis-eicosenoyl-CoA + H+ + Nicotinamide adenine dinucleotide phosphate - reduced ⇌ 3(S)-hydroxy-11-cis-eicosenoyl-CoA + Nicotinamide adenine dinucleotide phosphate | cytosol | - | - | -
RE3228 | 3(S)-hydroxy-11-cis-eicosenoyl-CoA ⇌ Trans,cis-2,11-eicosadienoyl-CoA + H2O | cytosol | - | - | -
RE3229 | Trans,cis-2,11-eicosadienoyl-CoA + H+ + Nicotinamide adenine dinucleotide phosphate - reduced ⇌ 11-cis-eicosenoyl-CoA + Nicotinamide adenine dinucleotide phosphate | cytosol | - | - | -
RE3225 | 11-cis-eicosenoyl-CoA + H+ + Malonyl CoA → 3-oxo-13cis-docosenoyl-CoA + CO2 + Coenzyme A | cytosol | - | - | -
RE3230 | 3-oxo-13cis-docosenoyl-CoA + H+ + Nicotinamide adenine dinucleotide phosphate - reduced ⇌ 3(S)-hydroxy-13cis-docosenoyl-CoA + Nicotinamide adenine dinucleotide phosphate | cytosol | - | - | -
RE3231 | 3(S)-hydroxy-13cis-docosenoyl-CoA ⇌ Trans,cis-2,13-docosadienoyl-CoA + H2O | cytosol | - | - | -
RE3232 | Trans,cis-2,13-docosadienoyl-CoA + H+ + Nicotinamide adenine dinucleotide phosphate - reduced ⇌ Cis-13-docosenoyl-CoA + Nicotinamide adenine dinucleotide phosphate | cytosol | - | - | -
RE3226 | Cis-13-docosenoyl-CoA + H+ + Malonyl CoA → 3-oxo-cis-15-tetracosaenoyl-CoA + CO2 + Coenzyme A | cytosol | - | - | -
RE3234 | 3-oxo-cis-15-tetracosaenoyl-CoA + H+ + Nicotinamide adenine dinucleotide phosphate - reduced ⇌ 3(S)-hydroxy-cis-15-tetracosaenoyl-CoA + Nicotinamide adenine dinucleotide phosphate | cytosol | - | - | -
RE3235 | 3(S)-hydroxy-cis-15-tetracosaenoyl-CoA ⇌ Trans,cis-2,15-tetracosadienoyl-CoA + H2O | cytosol | - | - | -
RE3236 | Trans,cis-2,15-tetracosadienoyl-CoA + H+ + Nicotinamide adenine dinucleotide phosphate - reduced ⇌ Nicotinamide adenine dinucleotide phosphate + Nervonyl coenzyme A | cytosol | - | - | -
RE3237 | H2O + Nervonyl coenzyme A → Coenzyme A + H+ + Nervonic acid | cytosol | - | - | -
RE3239 | Cis-13-docosenoyl-CoA + H2O ⇌ Coenzyme A + 13Z)-13-docosenoic acid + H+ | cytosol | - | - | -
RE3238 | 11-cis-eicosenoyl-CoA + H2O ⇌ 11-cis-eicosenoate + Coenzyme A + H+ | cytosol | - | - | -
Fatty-acid-CoA thioesterase (octadecenoate) | H2O + Octadecenoyl-CoA (n-C18:1CoA) → Coenzyme A + H+ + Octadecenoate (n-C18:1) | cytosol | - | - | -
Fatty acyl-CoA desaturase (n-C18:2CoA -> n-C18:3CoA) | H+ + Alpha-Linolenoyl-CoA + Nicotinamide adenine dinucleotide - reduced + O2 → 2 H2O + Nicotinamide adenine dinucleotide + Stearidonyl coenzyme A | cytosol | - | Fads2 | -
Fatty-acyl-CoA elongation (n-C20:4CoA) | 3 H+ + Malonyl CoA + 2 Nicotinamide adenine dinucleotide phosphate - reduced + Stearidonyl coenzyme A → CO2 + Coenzyme A + Eicosatetranoyl coenzyme A + H2O + 2 Nicotinamide adenine dinucleotide phosphate | cytosol | - | Elovl5 and (Hacd1 or Hacd2 or Hacd3 or Hacd4) and Hsd17b12 and Tecr | -
Fatty acyl-CoA desaturase (n-C20:4CoA -> n-C20:5CoA) | Eicosatetranoyl coenzyme A + H+ + Nicotinamide adenine dinucleotide - reduced + O2 → 2 H2O + Nicotinamide adenine dinucleotide + Timnodonyl coenzyme A | cytosol | - | LOC100773095 | -
Fatty-acyl-CoA elongation (n-C20:5CoA) | 3 H+ + Malonyl CoA + 2 Nicotinamide adenine dinucleotide phosphate - reduced + Timnodonyl coenzyme A → Clupanodonyl CoA + CO2 + Coenzyme A + H2O + 2 Nicotinamide adenine dinucleotide phosphate | cytosol | - | (Elovl1 or Elovl2 or Elovl4 or Elovl5) and (Hacd1 or Hacd2 or Hacd3 or Hacd4) and Hsd17b12 and Tecr | -
Linoleoyl-CoA, hydrogen-donor:oxygen oxidoreductase | H+ + Linoleic coenzyme A + Nicotinamide adenine dinucleotide - reduced + O2 → 2 H2O + Gamma-linolenoyl-CoA + Nicotinamide adenine dinucleotide | cytosol | - | Fads2 | -
Fatty-acyl-CoA elongation (n-C18:3CoA) | 3 H+ + Gamma-linolenoyl-CoA + Malonyl CoA + 2 Nicotinamide adenine dinucleotide phosphate - reduced → CO2 + Coenzyme A + Dihomo-gamma-linolenyl coenzyme A + H2O + 2 Nicotinamide adenine dinucleotide phosphate | cytosol | - | (Elovl1 or Elovl3 or Elovl5) and (Hacd1 or Hacd2 or Hacd3 or Hacd4) and Hsd17b12 and Tecr | -
Fatty acyl-CoA desaturase (n-C20:3CoA -> n-C20:4CoA) | Dihomo-gamma-linolenyl coenzyme A + H+ + Nicotinamide adenine dinucleotide - reduced + O2 → C20:4-CoA + 2 H2O + Nicotinamide adenine dinucleotide | cytosol | - | LOC100773095 | -
Fatty-acyl-CoA elongation (n-C20:4CoA) | C20:4-CoA + 3 H+ + Malonyl CoA + 2 Nicotinamide adenine dinucleotide phosphate - reduced → Adrenyl coenzyme A + CO2 + Coenzyme A + H2O + 2 Nicotinamide adenine dinucleotide phosphate | cytosol | - | (Elovl1 or Elovl2 or Elovl4 or Elovl5) and (Hacd1 or Hacd2 or Hacd3 or Hacd4) and Hsd17b12 and Tecr | -
Fatty acyl-CoA desaturase (n-C22:4CoA -> n-C22:5CoA) | Adrenyl coenzyme A + H+ + Nicotinamide adenine dinucleotide - reduced + O2 → Docosa-4,7,10,13,16-pentaenoyl coenzyme A + 2 H2O + Nicotinamide adenine dinucleotide | peroxisome/glyoxysome | - | - | -
Fatty acyl-CoA desaturase (n-C22:5CoA -> n-C22:6CoA) | Clupanodonyl CoA + H+ + Nicotinamide adenine dinucleotide - reduced + O2 → Cervonyl coenzyme A + 2 H2O + Nicotinamide adenine dinucleotide | peroxisome/glyoxysome | - | - | -
Fatty acyl-CoA desaturase (n-C24:5CoA -> n-C24:6CoA) | H+ + Nicotinamide adenine dinucleotide - reduced + O2 + Tetracosapentaenoyl coenzyme A, n-3 → 2 H2O + Nicotinamide adenine dinucleotide + Tetracosahexaenoyl coenzyme A | cytosol | - | Fads2 | -
RE0578 | Docosanoyl Coenzyme A + H2O ⇌ Coenzyme A + Behenate, Docosanoate + H+ | mitochondria | - | LOC100772859 or Acot7 | -
RE0578 | Docosanoyl Coenzyme A + H2O ⇌ Coenzyme A + Behenate, Docosanoate + H+ | peroxisome/glyoxysome | - | LOC100761464 or LOC100773433 | -
RE0579 | H2O + Lignocericyl coenzyme A ⇌ Coenzyme A + H+ + Lignoceric acid | mitochondria | - | LOC100772859 or Acot7 | -
RE0579 | H2O + Lignocericyl coenzyme A ⇌ Coenzyme A + H+ + Lignoceric acid | peroxisome/glyoxysome | - | LOC100761464 or LOC100773433 | -
RE0580 | H+ + Malonyl CoA + Palmitoyl-CoA (n-C16:0CoA) → 3-Oxooctadecanoyl-CoA + CO2 + Coenzyme A | lysosome | 2.3.1.199 | - | -
RE0580 | H+ + Malonyl CoA + Palmitoyl-CoA (n-C16:0CoA) → 3-Oxooctadecanoyl-CoA + CO2 + Coenzyme A | endoplasmic reticulum | 2.3.1.199 | - | -
RE0581 | 3-Oxooctadecanoyl-CoA + H+ + Nicotinamide adenine dinucleotide phosphate - reduced ⇌ 3-hydroxyoctadecanoyl-CoA(4-) + Nicotinamide adenine dinucleotide phosphate | endoplasmic reticulum | 1.1.1.330, 1.1.1.211 | - | -
RE0581 | 3-Oxooctadecanoyl-CoA + H+ + Nicotinamide adenine dinucleotide phosphate - reduced ⇌ 3-hydroxyoctadecanoyl-CoA(4-) + Nicotinamide adenine dinucleotide phosphate | cytosol | 1.1.1.330, 1.1.1.211 | - | -
RE0582 | 3-hydroxyoctadecanoyl-CoA(4-) ⇌ H2O + Trans-Octadec-2-enoyl-CoA | nucleus | 4.2.1.134 | - | -
RE0583 | H+ + Nicotinamide adenine dinucleotide phosphate - reduced + Trans-Octadec-2-enoyl-CoA ⇌ Nicotinamide adenine dinucleotide phosphate + Stearoyl-CoA (n-C18:0CoA) | nucleus | 1.3.1.38, 1.3.1.93 | - | -
RE0344 | H2O + Stearoyl-CoA (n-C18:0CoA) ⇌ Coenzyme A + H+ + Octadecanoate (n-C18:0) | mitochondria | 3.1.2.2 | LOC100772859 or Acot7 | -
Peroxisomal acyl CoA thioesterase | H2O + Stearoyl-CoA (n-C18:0CoA) ⇌ Coenzyme A + H+ + Octadecanoate (n-C18:0) | peroxisome/glyoxysome | 3.1.2.2 | LOC100761464 or LOC100773433 | -
RE0569 | Arachidyl coenzyme A + H+ + Malonyl CoA → 3-oxodocosanoyl-CoA(4-) + CO2 + Coenzyme A | extracellular space | - | - | -
RE0572 | Trans-docos-2-enoyl-CoA + H+ + Nicotinamide adenine dinucleotide phosphate - reduced ⇌ Docosanoyl Coenzyme A + Nicotinamide adenine dinucleotide phosphate | nucleus | 1.3.1.93 | - | -
RE0573 | Docosanoyl Coenzyme A + H+ + Malonyl CoA → 3-oxotetracosanoyl-CoA + CO2 + Coenzyme A | nucleus | 2.3.1.199 | - | -
RE0574 | 3-oxotetracosanoyl-CoA + H+ + Nicotinamide adenine dinucleotide phosphate - reduced ⇌ 3-hydroxytetracosanoyl-CoA(4-) + Nicotinamide adenine dinucleotide phosphate | cytosol | 1.1.1.330 | - | -
RE0575 | 3-hydroxytetracosanoyl-CoA(4-) ⇌ Trans-tetracos-2-enoyl-CoA + H2O | cytosol | - | - | -
RE0576 | Trans-tetracos-2-enoyl-CoA + H+ + Nicotinamide adenine dinucleotide phosphate - reduced ⇌ Lignocericyl coenzyme A + Nicotinamide adenine dinucleotide phosphate | cytosol | - | - | -
RE0579 | H2O + Lignocericyl coenzyme A → Coenzyme A + H+ + Lignoceric acid | cytosol | - | LOC100773433 | -
RE0577 | Arachidyl coenzyme A + H2O ⇌ Arachidic acid + Coenzyme A + H+ | mitochondria | - | LOC100772859 or Acot7 | -
RE0577 | Arachidyl coenzyme A + H2O ⇌ Arachidic acid + Coenzyme A + H+ | peroxisome/glyoxysome | - | LOC100761464 or LOC100773433 | -
Palmitoyl Coenzyme A Hydrolase | Docosanoyl Coenzyme A + H2O → Coenzyme A + Behenate, Docosanoate + H+ | cytosol | - | LOC100773433 | -
RE3241 | H+ + Hexadecenoyl-CoA (n-C16:1CoA) + Malonyl CoA → 3-oxo-cis-9-octadecenoyl-CoA + CO2 + Coenzyme A | endoplasmic reticulum | - | - | -
RE3242 | 3-oxo-cis-9-octadecenoyl-CoA + H+ + Nicotinamide adenine dinucleotide phosphate - reduced ⇌ 3(S)-hydroxy-cis-9-octadecenoyl-CoA + Nicotinamide adenine dinucleotide phosphate | endoplasmic reticulum | - | - | -
RE3243 | 3(S)-hydroxy-cis-9-octadecenoyl-CoA ⇌ Trans,cis-2,9-octadecadienoyl-CoA + H2O | endoplasmic reticulum | - | - | -
RE3244 | Trans,cis-2,9-octadecadienoyl-CoA + H+ + Nicotinamide adenine dinucleotide phosphate - reduced ⇌ Nicotinamide adenine dinucleotide phosphate + Octadecenoyl-CoA (n-C18:1CoA) | endoplasmic reticulum | - | - | -
RE3224 | H+ + Malonyl CoA + Octadecenoyl-CoA (n-C18:1CoA) → 3-oxo-11-cis-eicosenoyl-CoA + CO2 + Coenzyme A | endoplasmic reticulum | - | Elovl1 | -
RE3227 | 3-oxo-11-cis-eicosenoyl-CoA + H+ + Nicotinamide adenine dinucleotide phosphate - reduced ⇌ 3(S)-hydroxy-11-cis-eicosenoyl-CoA + Nicotinamide adenine dinucleotide phosphate | endoplasmic reticulum | - | - | -
RE3228 | 3(S)-hydroxy-11-cis-eicosenoyl-CoA ⇌ Trans,cis-2,11-eicosadienoyl-CoA + H2O | endoplasmic reticulum | - | - | -
RE3229 | Trans,cis-2,11-eicosadienoyl-CoA + H+ + Nicotinamide adenine dinucleotide phosphate - reduced ⇌ 11-cis-eicosenoyl-CoA + Nicotinamide adenine dinucleotide phosphate | endoplasmic reticulum | - | - | -
RE3225 | 11-cis-eicosenoyl-CoA + H+ + Malonyl CoA → 3-oxo-13cis-docosenoyl-CoA + CO2 + Coenzyme A | endoplasmic reticulum | - | Elovl1 | -
RE3230 | 3-oxo-13cis-docosenoyl-CoA + H+ + Nicotinamide adenine dinucleotide phosphate - reduced ⇌ 3(S)-hydroxy-13cis-docosenoyl-CoA + Nicotinamide adenine dinucleotide phosphate | endoplasmic reticulum | - | - | -
RE3231 | 3(S)-hydroxy-13cis-docosenoyl-CoA ⇌ Trans,cis-2,13-docosadienoyl-CoA + H2O | endoplasmic reticulum | - | - | -
RE3232 | Trans,cis-2,13-docosadienoyl-CoA + H+ + Nicotinamide adenine dinucleotide phosphate - reduced ⇌ Cis-13-docosenoyl-CoA + Nicotinamide adenine dinucleotide phosphate | endoplasmic reticulum | - | - | -
RE3226 | Cis-13-docosenoyl-CoA + H+ + Malonyl CoA → 3-oxo-cis-15-tetracosaenoyl-CoA + CO2 + Coenzyme A | endoplasmic reticulum | - | Elovl1 | -
RE3234 | 3-oxo-cis-15-tetracosaenoyl-CoA + H+ + Nicotinamide adenine dinucleotide phosphate - reduced ⇌ 3(S)-hydroxy-cis-15-tetracosaenoyl-CoA + Nicotinamide adenine dinucleotide phosphate | endoplasmic reticulum | - | - | -
RE3235 | 3(S)-hydroxy-cis-15-tetracosaenoyl-CoA ⇌ Trans,cis-2,15-tetracosadienoyl-CoA + H2O | endoplasmic reticulum | - | - | -
RE3236 | Trans,cis-2,15-tetracosadienoyl-CoA + H+ + Nicotinamide adenine dinucleotide phosphate - reduced ⇌ Nicotinamide adenine dinucleotide phosphate + Nervonyl coenzyme A | endoplasmic reticulum | - | - | -
Stearoyl-CoA desaturase (n-C18:0CoA -> n-C18:1CoA) | H+ + Nicotinamide adenine dinucleotide - reduced + O2 + Stearoyl-CoA (n-C18:0CoA) → 2 H2O + Nicotinamide adenine dinucleotide + Octadecenoyl-CoA (n-C18:1CoA) | cytosol | - | LOC100750890 | -
Stearoyl-CoA desaturase (n-C18:0CoA -> n-C18:1CoA) | H+ + Nicotinamide adenine dinucleotide - reduced + O2 + Stearoyl-CoA (n-C18:0CoA) → 2 H2O + Nicotinamide adenine dinucleotide + Vaccenyl coenzyme A | cytosol | - | LOC100750890 | -
Stearoyl-CoA desaturase (n-C18:0CoA -> n-C18:1CoA) | H+ + Nicotinamide adenine dinucleotide - reduced + O2 + Stearoyl-CoA (n-C18:0CoA) → 2 H2O + Nicotinamide adenine dinucleotide + Trans-Octadec-2-enoyl-CoA | cytosol | - | LOC100750890 | -
Trans-2-enoyl-CoA reductase (18:0) (NADPH) | H+ + Nicotinamide adenine dinucleotide phosphate - reduced + Trans-Octadec-2-enoyl-CoA ⇌ Nicotinamide adenine dinucleotide phosphate + Stearoyl-CoA (n-C18:0CoA) | cytosol | 1.3.1.38, 1.3.1.93 | - | -
Fatty-acid-CoA thioesterase (octadecanoate) | H2O + Stearoyl-CoA (n-C18:0CoA) → Coenzyme A + H+ + Octadecanoate (n-C18:0) | cytosol | 3.1.2.2 | LOC100773433 | -
RE0565 | H+ + Malonyl CoA + Stearoyl-CoA (n-C18:0CoA) → 3-oxoicosanoyl-CoA(4-) + CO2 + Coenzyme A | cytosol | 2.3.1.199 | - | -
RE0566 | 3-oxoicosanoyl-CoA(4-) + H+ + Nicotinamide adenine dinucleotide phosphate - reduced ⇌ 3-hydroxyeicosanoyl-CoA (4-) + Nicotinamide adenine dinucleotide phosphate | cytosol | - | - | -
RE0567 | 3-hydroxyeicosanoyl-CoA (4-) ⇌ Trans-eicos-2-enoyl-CoA + H2O | cytosol | - | - | -
RE0568 | Trans-eicos-2-enoyl-CoA + H+ + Nicotinamide adenine dinucleotide phosphate - reduced ⇌ Arachidyl coenzyme A + Nicotinamide adenine dinucleotide phosphate | cytosol | - | - | -
RE0569 | Arachidyl coenzyme A + H+ + Malonyl CoA → 3-oxodocosanoyl-CoA(4-) + CO2 + Coenzyme A | cytosol | - | - | -
RE0570 | 3-oxodocosanoyl-CoA(4-) + H+ + Nicotinamide adenine dinucleotide phosphate - reduced ⇌ 3-hydroxydocosanoyl-CoA (4-) + Nicotinamide adenine dinucleotide phosphate | cytosol | 1.1.1.330 | - | -
RE0571 | 3-hydroxydocosanoyl-CoA (4-) ⇌ Trans-docos-2-enoyl-CoA + H2O | cytosol | 4.2.1.134 | - | -
Palmitoyl Coenzyme A Hydrolase | Arachidyl coenzyme A + H2O → Arachidic acid + Coenzyme A + H+ | cytosol | - | LOC100773433 | -

Subsystem: FATTY ACID SYNTHESIS